# H2AX (H2A.X variant histone)

Organism: Homo sapiens
Source: CollecTRI2
Regulator class: candidate transcription cofactor
Content: signed links from curated resources and from text mining of abstracts (ExTRI2); counts in brackets are statements of an increase or a decrease

Activated targets (42):
- ATM (ATM serine/threonine kinase): ExTRI2; PMID 19338747, 33924684, 19815954
- ATR (ATR checkpoint kinase): ExTRI2; PMID 14742437
- AURKC (aurora kinase C): ExTRI2; PMID 33634101
- BAX (BCL2 associated X, apoptosis regulator): ExTRI2 (2 up, 0 down); PMID 23811199, 27710854
- BBC3 (BCL2 binding component 3): ExTRI2; PMID 23058634
- BCKDHA (branched chain keto acid dehydrogenase E1 subunit alpha): ExTRI2; PMID 24196438
- BCL2L11 (BCL2 like 11): ExTRI2 (3 up, 0 down); PMID 24830786
- BRCA1 (BRCA1 DNA repair associated): ExTRI2; PMID 12851679, 22580959
- CASP8 (caspase 8): ExTRI2; PMID 38212807
- CCNA2 (cyclin A2): ExTRI2; PMID 30591797
- CCNB1 (cyclin B1): ExTRI2; PMID 30591797
- CDH1 (cadherin 1): ExTRI2; PMID 22431734
- CDKN1A (cyclin dependent kinase inhibitor 1A): ExTRI2 (3 up, 1 down); PMID 35074406, 22802351, 31421458, 19007111, 26694365, 17094446
- CHEK1 (checkpoint kinase 1): ExTRI2 (2 up, 1 down); PMID 28484242, 33087136, 15610769
- CHEK2 (checkpoint kinase 2): ExTRI2 (2 up, 0 down); PMID 12551934, 18459160, 15610769
- CXCL8 (C-X-C motif chemokine ligand 8): ExTRI2; PMID 24036252
- CXCR4 (C-X-C motif chemokine receptor 4): ExTRI2; PMID 35257042
- CYP1A1 (cytochrome P450 family 1 subfamily A member 1): ExTRI2 (2 up, 0 down); PMID 28882572, 21645525
- FADD (Fas associated via death domain): ExTRI2; PMID 38212807
- GADD45G (growth arrest and DNA damage inducible gamma): ExTRI2; PMID 18349321
- GCLC (glutamate-cysteine ligase catalytic subunit): ExTRI2; PMID 29670103
- HIF1A (hypoxia inducible factor 1 subunit alpha): ExTRI2 (3 up, 0 down); PMID 27918549, 32504031
- HK2 (hexokinase 2): ExTRI2 (2 up, 0 down); PMID 35260660
- IL6 (interleukin 6): ExTRI2; PMID 23688655
- MAD2L1 (mitotic arrest deficient 2 like 1): ExTRI2; PMID 33634101
- MCPH1 (microcephalin 1): ExTRI2; PMID 17925396
- MGMT (O-6-methylguanine-DNA methyltransferase): ExTRI2; PMID 19951990
- MMP2 (matrix metallopeptidase 2): ExTRI2; PMID 23688655
- MMP9 (matrix metallopeptidase 9): ExTRI2; PMID 23688655
- MYT1 (myelin transcription factor 1): ExTRI2; PMID 30591797
- NBN (nibrin): ExTRI2; PMID 19338747
- NQO1 (NAD(P)H quinone dehydrogenase 1): ExTRI2; PMID 29670103
- NTRK1 (neurotrophic receptor tyrosine kinase 1): ExTRI2 (2 up, 0 down); PMID 21184737
- PMAIP1 (phorbol-12-myristate-13-acetate-induced protein 1): ExTRI2; PMID 23811199
- RAD51 (RAD51 recombinase): ExTRI2 (3 up, 0 down); PMID 19952118, 26780866, 19049966
- RASSF1 (Ras association domain family member 1): ExTRI2; PMID 19951990
- TFAM (transcription factor A, mitochondrial): ExTRI2; PMID 28386126
- TNF (tumor necrosis factor): ExTRI2 (2 up, 0 down); PMID 24036252, 23688655
- TNFRSF1A (TNF receptor superfamily member 1A): ExTRI2; PMID 38212807
- TNFSF10 (TNF superfamily member 10): ExTRI2; PMID 38212807
- TOPBP1 (DNA topoisomerase II binding protein 1): ExTRI2; PMID 21482717
- TP53 (tumor protein p53): ExTRI2 (8 up, 1 down); PMID 24429368, 22622828, 19952118, 23380026, 38212807, 30591797, 23109425, 17855626 and 1 more

Repressed targets (13):
- BUB1 (BUB1 mitotic checkpoint serine/threonine kinase): ExTRI2 (0 up, 2 down); PMID 24429368
- CS (citrate synthase): ExTRI2; PMID 18602349
- DDIT3 (DNA damage inducible transcript 3): ExTRI2; PMID 26694365
- GADD45A (growth arrest and DNA damage inducible alpha): ExTRI2; PMID 26694365
- HSPA1B (heat shock protein family A (Hsp70) member 1B): ExTRI2; PMID 26694365
- IGF1 (insulin like growth factor 1): ExTRI2; PMID 21460853
- IGHD (immunoglobulin heavy constant delta): ExTRI2 (0 up, 2 down); PMID 20703100, 16427010
- MIR3196 (microRNA 3196): ExTRI2 (0 up, 2 down); PMID 27780918
- NOX1 (NADPH oxidase 1): ExTRI2; PMID 22237206
- PRKDC (protein kinase, DNA-activated, catalytic subunit): ExTRI2 (1 up, 1 down); PMID 26119999, 26780866, 18602349
- SNAI2 (snail family transcriptional repressor 2): ExTRI2; PMID 26876487, 27315462
- SOD2 (superoxide dismutase 2): ExTRI2; PMID 26694365
- ZEB1 (zinc finger E-box binding homeobox 1): ExTRI2; PMID 26876487

Targets with no sign in the literature, given a positive sign by the database's default rules (16):
- ATG7 (autophagy related 7): ExTRI2; PMID 31799193
- PSAT1 (phosphoserine aminotransferase 1): ExTRI2; PMID 33574926
- GIT2 (GIT ArfGAP 2): ExTRI2; PMID 25605334
- TP53BP1 (tumor protein p53 binding protein 1): ExTRI2; PMID 22725639, 24842905, 16260621
- TWIST1 (twist family bHLH transcription factor 1): ExTRI2; PMID 27315462
- TRAJ60 (T cell receptor alpha joining 60 (pseudogene)): ExTRI2; PMID 19887394
- NPAS4 (neuronal PAS domain protein 4): ExTRI2; PMID 33256213
- FOS (Fos proto-oncogene, AP-1 transcription factor subunit): ExTRI2; PMID 22622828, 33256213
- MMP1 (matrix metallopeptidase 1): ExTRI2; PMID 19287485
- LPAR2 (lysophosphatidic acid receptor 2): ExTRI2; PMID 26027517
- RAD50 (RAD50 double strand break repair protein): ExTRI2; PMID 22725639
- WNT7B (Wnt family member 7B): ExTRI2; PMID 22622828
- NFE2L2 (NFE2 like bZIP transcription factor 2): ExTRI2; PMID 29670103
- ATG5 (autophagy related 5): ExTRI2; PMID 31799193
- MAP2K2 (mitogen-activated protein kinase kinase 2): ExTRI2; PMID 22622828
- NFKB1 (nuclear factor kappa B subunit 1): ExTRI2; PMID 23793869
